Regulon: CsoR regulon
Species: Bifidobacterium bifidum NCIMB 41171
Database: RegPrecise 3
Biological process: Copper homeostasis
Effector: Copper ion, (Cu+)
Regulator family: CsoR
Regulator locus tag: BbifN4_010100007162
Regulog: CsoR - Bifidobacteriaceae
Regulator type: Transcription factor
Size: 2 genes in 2 operons
Method: comparative genomics reconstruction; positions are relative to the first gene's start codon

Regulated operons:
- copA. Site: ATACCCTCTAGGGGTAT at -67 (score 6.2). Genes: copA (BbifN4_010100007157): Copper-translocating P-type ATPase (EC 3.6.3.4).
- csoR. Site: ATACCCCTAGAGGGTAT at -36 (score 6.2). Genes: csoR (BbifN4_010100007162): Copper resistance transcriptional regulator CsoR, CsoR family.
